Possible Homo sapiens genes, matched automatically to the figure's text: S100A4, TRPV6, TRPM8, TRPV2, TRPV1, TRPM7

Caption: Ca2+ transport remodelling in the promotion of cancer cell metastasis. Black arrows show the sequence of events; step-by-step following of black arrows enables a specific pathway to be traced; green upward arrows in the boxes indicate increased expression and/or function of certain protein(s) or stimulation of a specified process. The boxes related to Ca2+ entry and Ca2+ release mechanisms are coloured in blue and green, respectively. See text for details. Abbreviations in addition to those specified for figures and : ECM, extracellular matrix; SOCE, store-operated calcium entry. (Online version in colour.)
Paper: Remodelling of Ca2+ transport in cancer: how it contributes to cancer hallmarks?. Natalia Prevarskaya, et al. Philos Trans R Soc Lond B Biol Sci. 2014 Mar 19;369(1638):20130097. PMC3917351, Figure 3
Pathway figure: Ca2+ transport remodelling in the promotion of cancer cell metastasis
